A KEGG ortholog group

[Functional classification]
KEGG Orthology (KO) > Brite Hierarchies > Protein families: genetic information processing > Transcription factors
Transcription factors > Prokaryotic type > Helix-turn-helix > TetR/AcrR family

The ortholog described above: TetR/AcrR family transcriptional regulator, repressor for lfrA
KEGG ortholog K18937
Symbol: lfrR

[Cross-references]
COG: COG1309

[References]
Li XZ et al. Efflux pump-mediated intrinsic drug resistance in Mycobacterium smegmatis. Antimicrob Agents Chemother 48:2415-23 (2004) PMID:15215089
